DUMP biosynthesis in Burkholderia pseudomallei (strain 1106a)

Class: Pyrimidine metabolism

Sub-pathway: dUMP from dCTP (dUTP route)
Step 1 of 2: dCTP deaminase, gene dcd (BURPS1106A_1063), UniProt A3NSM2, EC 3.5.4.13
  dCTP + H2O + H(+) = dUTP + NH4(+) [RHEA:22680]
  Evidence for the pathway: by sequence model
Step 2 of 2: Deoxyuridine 5'-triphosphate nucleotidohydrolase, gene dut (BURPS1106A_0968), UniProt A3NSC8, EC 3.6.1.23
  dUTP + H2O = dUMP + diphosphate + H(+) [RHEA:10248]
  Cofactors: Mg(2+)
  Evidence for the pathway: by sequence model
